Tlr2: innate immunity interactions
Curated in InnateDB. Organism: Mus musculus.

- Tlr2 and Tlr4 physically associate with Cd180 (physical association). anti bait coimmunoprecipitation, macrophage, ascites, PMID 23521167